Pathway figure: Physiological pathways of butyrate that lead to decreased food intake and increased energy expenditure, through the influence of the brain, liver, striated muscle, and white or brown adipose tissue
Paper: Gut Microbiota and Short-Chain Fatty Acids: Key Factors in Pediatric Obesity and Therapeutic Targets. Alin Constantin Pînzariu, et al. Int J Mol Sci. 2025 Dec;26(23). PMC12692332, F2
Possible Homo sapiens genes, matched automatically to the figure's text: NPY, ADIPOR1, PPY, SLC5A8, SLC16A1

Caption: Physiological pathways of butyrate that lead to decreased food intake and increased energy expenditure, through the influence of the brain, liver, striated muscle, and white or brown adipose tissue. Peroxisome proliferator-activated receptor gamma—PPARγ; uncoupling protein 2-AMP-activated protein kinase-acetyl-CoA carboxylase—UCP2-AMPK-ACC; adiponectin receptor 1 and 2—adipoR1/2; peroxisome proliferator-activated receptor gamma coactivator 1-alpha—PGC-1α; fatty acid oxidation—FAO; sympathetic nervous system—SNS; lysine-specific demethylase 1—LSD1; AMP-activated protein kinase—AMPK-ACC; histone deacetylase inhibitors—HADCi; adrenergic receptor Beta 3—ARβ3; G-protein receptor 41—GPR41; G-protein-receptor 109 A- GPR109a; solute carrier family 5-associated 8—SLC5A8; solute carrier family 16-associated 1—SLC16A1
